Pathway figure: A proposed mechanism for the functions of miR-30d and other interacting components in pancreatic Beta-cells
Paper: MicroRNA-30d Induces Insulin Transcription Factor MafA and Insulin Production by Targeting Mitogen-activated Protein 4 Kinase 4 (MAP4K4) in Pancreatic β-Cells. Xiaomin Zhao, et al. J Biol Chem. 2012 Sep 7;287(37):31155-31164. PMC3438947, F8

Caption: A proposed mechanism for the functions of miR-30d and other interacting components in pancreatic β-cells. miR-30d plays a key role in stimulating insulin transcription () and secretion (C) by activating MafA and IRS2 through targeting MAP4K4 and other unknown genes (red indicates a newly discovered regulatory pathway by this study). Under normal conditions, high glucose induced the production of miR-30d (based on our previous publication ()), which further stimulates MafA ( and A), but not PDX-1 (A), likely by targeting unknown negative regulators of MafA. In contrast, under stress conditions, TNF-α is activated, a process that not only inhibits miR-30d, but also activates MAP4K4 (), the negative regulator of MafA and IRS2. At this point, miR-30d directly targets MAP4K4 and promotes the production of MafA and IRS2 ( and ) and consequently insulin transcription and secretion, partially negating the reverse effects of TNF-α on β-cell functions. The function of miR-30d in activating insulin secretion is undermined by TNF-α-induced negative miRNAs miR-21, -34a, and -146 (based on previous publications) ().
